Source: MetaCyc pathway diagram

Processes:
1. NADP+ + D-sorbitol <=> L-xylo-3-hexulose + H+ + NADPH
   catalysed by: L-xylo-3-hexulose reductase; XhrA
2. L-xylo-3-hexulose + NADH + H+ => NAD+ + galactitol
   catalysed by: LadB; D-galactitol dehydrogenase / L-arabinitol 4-dehydrogenase
3. galactitol + NADP+ => D-galactopyranose + H+ + NADPH
   catalysed by: aldose reductase; aldo-keto reductase family 4 member C9 [chloroplast]

The pathway described above is: D-galactose degradation IV

Identifier: PWY-6693
